Text mining of the figure suggests these Homo sapiens genes: EGFR, LDLR, ABCA1, AKT2, AKT3, AKT1, MYLIP, SREBF1, PPARA, PPARG, PPARD

Caption: A diagram of cholesterol homeostasis. Cholesterol uptake is mediated by LDLR through EGFR dependent pathway. Cholesterol synthesis goes through MVA pathway. LXR plays a crucial role in both the negative control of cholesterol uptake and regulation of cholesterol efflux. Abbreviation: EGFR, epidermal growth factor receptor; LDLR, low density lipoprotein receptors; ABCA1, ATP-binding cassette transporter 1; PI3K/Akt, phosphatidylinositol 3‑kinase/protein kinase B; SREBP-1, sterol regulatory element binding proteins; MVA, mevalonate; IDOL, inducible degrader of the low-density lipoprotein receptor; PPAR/LXR, lipid-activated transcription factors /liver X receptors.
Paper: Lipid metabolism alteration contributes to and maintains the properties of cancer stem cells. Huangcan Li, et al. Theranostics. 2020;10(16):7053-7069. PMC7330842, F3
Pathway figure: Diagram of cholesterol homeostasis
